CHRNB3
Organism: Homo sapiens
Protein name: Neuronal acetylcholine receptor subunit beta-3

Ligands in cell-cell communication lists:
1. SLURP1 (Secreted Ly-6/uPAR-related protein 1): listed by CellChatDB (via LIANA), CellChatDB v2, OmniPath ligrecextra; SLURP signalling; secreted signaling; KEGG: hsa04080
2. SLURP2 (Secreted Ly-6/uPAR domain-containing protein 2): listed by CellChatDB (via LIANA), CellChatDB v2, OmniPath ligrecextra; SLURP signalling; secreted signaling; KEGG: hsa04080
3. Acetylcholine: listed by MEBOCOST, MetaLinksDB; metabolite receptor; metabolite activation
4. AGRN (Agrin): listed by NicheNet v2
5. Ach (made or released through CHAT+SLC18A3): listed by NeuronChatDB; Neurotransmitter